Pathway figure: FOXP2 in thyroid cancer
Paper: FOXP Transcription Factors in Thyroid Cancer: From Molecular Expression to Clinical Significance. Tijana Vasiljević, et al. Biomedicines. 2026 Jun;14(6). PMC13296543, F5
Automatic matches of the figure's words to Homo sapiens gene names (unchecked): FOXP2, PROS1, MERTK, RPS6KA6, CCND1

Caption: FOXP2 in thyroid cancer. Dual role of FOXP2 in thyroid cancer: context-dependent oncogenic and tumor-suppressive functions. FOXP2 exhibits a context-dependent role in thyroid cancer, acting as both an oncogene and tumor suppressor. On the oncogenic side, reduced FOXP2 expression mediated by miR-221-3p via the Hedgehog pathway promotes cell proliferation, decreases apoptosis, and enhances tumor invasiveness through activation of PROS1 and MERTK/Wnt/TGF-β signaling. Conversely, FOXP2 exerts tumor-suppressive effects by inhibiting Wnt/β-catenin signaling, leading to decreased expression of β-catenin, c-Myc, and cyclin D1, increased RPS6KA6 expression, reduced cell proliferation, and enhanced apoptosis. Solid lines: Experimentally validated in thyroid cancer, dashed lines: inferred/transcriptomic/single-cell evidence
